TMIE: pathway-derived functional interactions
Reactome functional interaction network. Organism: Homo sapiens.

- TMIE is acted on by [activation] OTOG, OTOGL, STRC.
- TMIE is functionally linked, without direction, to [same complex] CAPZA1, CAPZA2, CAPZB, CASK, CDH23, CIB2, CLIC5, EPB41L1, EPB41L3, EPS8, EPS8L2, ESPN, ESPNL, EZR, FSCN2, GRXCR1, GRXCR2, GSN, LHFPL5, MPP1, MSN, MYH9, MYO15A, MYO1C, MYO3A, MYO3B, MYO7A, PCDH15, PJVK, PLS1, RDX, RIPOR2, SPTAN1, SPTBN1, TMC1, TMC2, TPRN, TRIOBP, TWF1, TWF2, USH1C, USH1G, WHRN, XIRP2.